cytochrome P450 (BM-3) (EC 1.14.14.1): catalytic mechanism

Cytochromes P450, a gene superfamily of heme proteins found in all eukaryotes, most prokaryotes, and Archaea, catalyse the mono-oxygenation of a wide variety of organic molecules. P450 reactions of biological significance include steroid bio-genesis, drug metabolism, procarcinogen activation, xenobiotic detoxification, and fatty acid metabolism. P450BM-3 consists of heme (BMP) and FMN/FAD containing reductase domains linked together by a single polypeptide.
Reference protein: Bifunctional cytochrome P450/NADPH--P450 reductase, cyp102A1 (P14779) of Priestia megaterium (strain ATCC 14581 / DSM 32 / CCUG 1817 / JCM 2506 / NBRC 15308 / NCIMB 9376 / NCTC 10342 / NRRL B-14308 / VKM B-512 / Ford 19) (Bacillus megaterium)
Reaction: dioxygen (CHEBI:15379) + estrone (CHEBI:17263) + hydron (CHEBI:15378) + NADH(2-) (CHEBI:57945) => NAD(+) (CHEBI:15846) + water (CHEBI:15377) + 2-hydroxyestrone (CHEBI:1156)

Catalytic residues:
- Phe394 (Phe393 in PDB 1bu7 chain B, CATH 1.10.630.10): electrostatic stabiliser, steric role
- Cys401 (Cys400 in PDB 1bu7 chain B, CATH 1.10.630.10): electrostatic stabiliser
- Thr269 (Thr268 in PDB 1bu7 chain B, CATH 1.10.630.10): electrostatic stabiliser, steric role

Mechanism proposal 1 (rating 3 of 3): Electron transfer from a redox partner to the P450 is a key step in the P450 catalytic cycle. The redox partner for P450BM-3 is a covalently bound FAD/FMN-dependent NADPH-cytochrome P450 oxidoreductase (CPR). In CPR, FAD serves as an electron acceptor from NADPH, passes them to FMN which interacts with and reduces the P450BM-3 haem group. Binding of the substrate promotes electron transfer to P450 haem, reducing the iron from Fe(III) to Fe(II). Dioxygen binds and thus Fe(II) is oxidised back to Fe(III). A second electron is passed to the haem forming a superoxide species rapidly followed by proton donation by catalytic water. A second proton is delivered causing either non productive peroxide formation or loss of water and the formation of the low spin Fe(IV) oxo complex. The rebound mechanism forms the alcohol group on the substrate. The Fe(IV)-oxo complex undergoes spin inversion to form a radical oxo group which removes a hydrogen from the substrate to form a radical carbon centre and an alcohol group on Fe(IV). The new radical then attacks the oxygen to form the alcohol group and Fe(III), completing the catalytic cycle.
Step 1. The substrate binds to the active site. Fe(III) is reduced to Fe(II) by an electron which is transferred from the FAD/FMN domain via NADH, FAD and FMN.
Step 2. Oxygen binds to the heme group and Fe(II) is oxidised back to Fe(III).
Step 3. A second electron is transferred to the heme from NADH, forming NAD and a superoxide species.
Step 4. The superoxide is rapidly protonated by a water molecule to form a hyroperoxide.
Step 5. Further protonation of the hydroperoxide oxygen atom leads to heterolysis of the O-O bond and release of water.
Step 6. The radical oxo group removes a hydrogen from the substrate.
Step 7. The carbon radical attacks the oxygen of the hydroxyl group and forms the product. Fe(IV) is reduced back to Fe(III) and the native state of the enzyme is restored.
Chemical components: overall product formed, native state of enzyme regenerated, electron transfer, radical formation, redox reaction, heterolysis, overall reactant used, intermediate formation, proton transfer
References: Oxygen Activation and Electron Transfer in Flavocytochrome P450 BM3 (PMID:14653735); The role of Thr268 in oxygen activation of cytochrome P450BM-3 (PMID:7578081); The Role of the Conserved Threonine in P450BM3 Oxygen Activation: Substrate-Determined Hydroxylation Activity of the Thr268Ala Mutant (PMID:18161730); Models and mechanisms of O-O bond activation by cytochrome P450. A critical assessment of the potential role of multiple active intermediates in oxidative catalysis (PMID:15560776); Structure of a cytochrome P450-redox partner electron-transfer complex (PMID:10051560); Fatty acid metabolism, conformational change, and electron transfer in cytochrome P-450BM-3 (PMID:10570242); The role of Thr268 and Phe393 in cytochrome P450 BM3 (PMID:16403573); Insight into the redox partner interaction mechanism in cytochrome P450BM-3 using molecular dynamics simulations. (PMID:23754593); Choreography of the Reductase and P450BM3 Domains Toward Electron Transfer Is Instigated by the Substrate. (PMID:29277994); Structure, dynamics, and function of the monooxygenase P450 BM-3: insights from computer simulations studies. (PMID:26061496); Quantum Mechanics/Molecular Mechanics Modeling of Drug Metabolism: Mexiletine N-Hydroxylation by Cytochrome P450 1A2. (PMID:27064685)
